CSPG4: innate immunity interactions
Curated in InnateDB. Organism: Homo sapiens.

CSPG4 interacts with ITGA3 (physical association). coimmunoprecipitation, epithelial cell, melanoma cell line, PMID 15181153
CSPG4 interacts with ITGB1 (physical association). coimmunoprecipitation, epithelial cell, melanoma cell line, PMID 15181153
LGALS3 interacts with CSPG4 (physical association). coimmunoprecipitation, epithelial cell, melanoma cell line, PMID 15181153